Reaction catalysed:
- FMNH2 + NADP(+) = FMN + NADPH + 2 H(+)
Rhea reactions: FMNH2 + NADP(+) = FMN + NADPH + 2 H(+) (RHEA:21624)
Cofactors recorded on its proteins: FMNH2 (1), FMN (1)
Pathways recorded on its proteins:
- Metabolic intermediate biosynthesis; chorismate biosynthesis; chorismate from D-erythrose 4-phosphate and phosphoenolpyruvate (6)

Swiss-Prot proteins (14 in 13 organisms):
- Bacillus subtilis (strain 168): nfrA1 (P39605)
- Escherichia coli (strain K12): ssuE (P80644)
- Neurospora crassa (strain ATCC 24698 / 74-OR23-1A / CBS 708.71 / DSM 1257 / FGSC 987): aro-2 (Q12640)
- Plasmodium falciparum (isolate 3D7): CS (C6KT66)
- Plasmodium vivax (strain Salvador I): CS (A5K264)
- Pseudomonas aeruginosa (strain ATCC 15692 / DSM 22644 / CIP 104116 / JCM 14847 / LMG 12228 / 1C / PRS 101 / PAO1): msuE (O31038)
- Pseudomonas putida (Arthrobacter siderocapsulatus): ssuE (O85762)
- Pseudomonas putida (strain ATCC 47054 / DSM 6125 / CFBP 8728 / NCIMB 11950 / KT2440): msuE (Q88J85), ssuE (Q88R97)
- Saccharomyces cerevisiae (strain ATCC 204508 / S288c) (Baker's yeast): ARO2 (P28777)
- Streptomyces viridifaciens: vlmR (O34138)
- Toxoplasma gondii: AROC (O02607)
- Verticillium dahliae (strain VdLs.17 / ATCC MYA-4575 / FGSC 10137) (Verticillium wilt): ARO2 (G2XBQ9)
- Vibrio harveyi (Beneckea harveyi): frp (Q56691)

This is EC 1.5.1.38, FMN reductase (NADPH).
Other names: flavin reductase P
Class: Oxidoreductases (EC 1.-.-.-) > Acting on the CH-NH group of donors (EC 1.5.-.-) > With NAD(+) or NADP(+) as acceptor (EC 1.5.1.-)
Comments:
- The enzymes from bioluminescent bacteria contain FMN, while the enzyme from Escherichia coli does not.
- The enzyme often forms a two-component system with monooxygenases such as luciferase.
- Unlike EC 1.5.1.39, this enzyme does not use NADH as acceptor.
- While FMN is the preferred substrate, the enzyme can also use FAD and riboflavin with lower activity.
- Formerly EC 1.5.1.29 and EC 1.6.8.1.
